BB1 receptor
Class: G protein-coupled receptor
Family: Bombesin receptors
Genes: human NMBR; mouse Nmbr; rat Nmbr

Ligands:
- Endogenous: gastrin releasing peptide(14-27) (human) [GRP] (agonist, full agonist; pIC50 6.8-6.9; human; PMID 21729729)
- Endogenous: neuromedin B [NMB|Nmb|Nmb|NMB] (agonist, full agonist, selective; pKi 8.1-10.3; human; PMID 18055507, 21729729, 25976083)
- MK-5046 (agonist, full agonist; pIC50 5.0; human; PMID 23892571, 21036912)
- Rhodei-litorin (agonist, full agonist; pIC50 9.6-9.8; human; PMID 21729729)
- Rhodei-litorin (agonist, full agonist; pKi 6.3; rat; PMID 9325344, 10353842)
- Rhodei-litorin (agonist, full agonist; pIC50 9.0; rat; PMID 21729729)
- [125I]BH-NMB (human, mouse, rat) (agonist, full agonist; human)
- [125I][Tyr4]bombesin (agonist, full agonist; human)
- [D-Phe6,β-Ala11,Phe13,Nle14]bombesin-(6-14) (agonist, full agonist; pKi 7.8-9.7; human; PMID 10454496, 21729729)
- [D-Phe6,β-Ala11,Phe13,Nle14]bombesin-(6-14) (agonist, full agonist; pIC50 9.5-9.7; human; PMID 21729729)
- [Leu8]-phyllolitorin (agonist, full agonist; pIC50 6.5-6.5; human)
- [Leu8]-phyllolitorin (agonist, full agonist; pIC50 6.8; rat; PMID 21729729)
- [Leu8]-phyllolitorin (agonist, full agonist; pKi 5.0; rat; PMID 9325344, 10353842)
- [Phe13]bombesin (agonist, full agonist; pKi 6.5-8.2; rat; PMID 10454496, 9325344, 10353842)
- bombesin (agonist, full agonist; pIC50 8.4-8.8; human; PMID 21729729)
- bombesin (agonist, full agonist; pKi 7.5-7.5; human; PMID 10454496, 7838118)
- bombesin (agonist, full agonist; pKi 7.5-7.7; rat; PMID 10454496, 7838118)
- gastrin releasing peptide(14-27) (human) [GRP] (agonist, full agonist; pIC50 6.6; rat; PMID 21729729)
- gastrin-releasing peptide [GRP] (agonist, full agonist; pKi 6.4-6.4; rat; PMID 10454496, 7838118, 9325344, 10353842)
- litorin (agonist, full agonist; pKi 8.2; rat; PMID 9325344, 10353842)
- neuromedin B (1-30) (human) (agonist, full agonist; pIC50 9.5-9.7; human; PMID 21729729)
- phyllolitorin (agonist, full agonist; pIC50 8.6-8.6; human; PMID 21729729)
- phyllolitorin (agonist, full agonist; pKi 7.3; rat; PMID 9325344, 10353842)
- phyllolitorin (agonist, full agonist; pIC50 7.7; rat; PMID 21729729)
- ranatensin (agonist, full agonist; pKi 7.9; rat; PMID 9325344, 10353842)
- ranatensin (agonist, full agonist; pIC50 8.3-8.8; human; PMID 21729729)
- D-Nal,Cys,Tyr,D-Trp,Orn,Val,Cys,Nal-NH2 (antagonist; pIC50 6.2-6.3; human; PMID 19463875)
- D-Nal-Cys-Tyr-D-Trp-Lys-Val-Cys-Nal-NH2 (antagonist; pIC50 6.2-6.6; human; PMID 19463875)
- D-Nal-Cys-Tyr-D-Trp-Lys-Val-Cys-Nal-NH2 (antagonist; pIC50 6.0; rat; PMID 7901752)
- D-Nal-Cys-Tyr-D-Trp-Lys-Val-Cys-Nal-NH2 (antagonist; pKi 6.7-7.2; rat; PMID 10454496)
- JMV594 (antagonist; pIC50 5.0; rat; PMID 11463790)
- JMV641 (antagonist; pIC50 5.8; rat; PMID 11463790)
- PD 165929 (antagonist; pKd 8.2; human)
- PD 168368 (antagonist; pIC50 7.3-7.4; rat; PMID 10454496)
- PD 168368 (antagonist, selective; pIC50 9.3-9.6; human; PMID 19463875)
- PD 176252 (antagonist, selective; pIC50 9.3-9.8; human; PMID 19463875)
- [D-Phe6, Leu13, Cpa14,ψ13-14]bombesin-(6-14) (antagonist; pIC50 5.0; human; PMID 19463875)
- bantag-1 (antagonist; pIC50 5.0-5.5; human; PMID 20096642, 23892571)
- dNal-cyc(Cys-Tyr-dTrp-Orn-Val)-Nal-NH2 (antagonist, selective; human)
- kuwanon H (antagonist; pKi 5.2; rat; PMID 7646517)